Type: peptide

Targets:
AMY1 receptor [CALCR|RAMP1] (agonist, full agonist; pEC50 7.8-8.4; human; PMID 15692146, 14722252)
CGRP receptor [CALCRL|RAMP1] (agonist, full agonist; pKi 10.5; human; PMID 15794944)

Ligand: [Cys(Et)2,7]α-CGRP (human)